L-arginine biosynthesis in Shewanella sediminis (strain HAW-EB3)

Class: Amino-acid biosynthesis

Regulator: Arginine repressor, gene argR (Ssed_0951), UniProt A8FRT9
  Location: Cytoplasm
  Function: Regulates arginine biosynthesis genes.

Sub-pathway: L-arginine from L-ornithine and carbamoyl phosphate
Step 2 of 3: Argininosuccinate synthase, gene argG (Ssed_4273), UniProt A8G1A4, EC 6.3.4.5
  L-citrulline + L-aspartate + ATP = 2-(N(omega)-L-arginino)succinate + AMP + diphosphate + H(+) [RHEA:10932]
  Location: Cytoplasm
  Evidence for the pathway: by sequence model
Step 3 of 3: Argininosuccinate lyase, gene argH (Ssed_4272), UniProt A8G1A3, EC 4.3.2.1
  2-(N(omega)-L-arginino)succinate = fumarate + L-arginine [RHEA:24020]
  Location: Cytoplasm
  Evidence for the pathway: by sequence model

Sub-pathway: N(2)-acetyl-L-ornithine from L-glutamate
Step 2 of 4: Acetylglutamate kinase, gene argB (Ssed_4275), UniProt A8G1A6, EC 2.7.2.8
  N-acetyl-L-glutamate + ATP = N-acetyl-L-glutamyl 5-phosphate + ADP [RHEA:14629]
  Location: Cytoplasm
  Evidence for the pathway: by sequence model
Step 3 of 4: N-acetyl-gamma-glutamyl-phosphate reductase, gene argC (Ssed_4276), UniProt A8G1A7, EC 1.2.1.38
  N-acetyl-L-glutamate 5-semialdehyde + phosphate + NADP(+) = N-acetyl-L-glutamyl 5-phosphate + NADPH + H(+) [RHEA:21588]
  Location: Cytoplasm
  Evidence for the pathway: by sequence model
